References for The Synthetic Transmembrane Pore-forming Beta-Barrel Protein (PBBP) Family (TC 1.D.150)
============================================================

Vorobieva, A.A., P. White, B. Liang, J.E. Horne, A.K. Bera, C.M. Chow, S. Gerben, S. Marx, A. Kang, A.Q. Stiving, S.R. Harvey, D.C. Marx, G.N. Khan, K.G. Fleming, V.H. Wysocki, D.J. Brockwell, L.K. Tamm, S.E. Radford, and D. Baker. (2021). De novo design of transmembrane β barrels. Science 371:.